Lesiczka2024 - Genome-scale metabolic model of Rickettsia helvetica (BioModels MODEL2404170002): Reactions with no subsystem (part 2 of 3)
Organism: Rickettsia helvetica
340 reactions and 98 genes.

108. Aminopeptidase  Ala His
   L alaninylhistidine + H2O -> L-Alanine + L-Histidine  (cytosol)
   Genes: Ir9_Rh_00750

109. Alanine transaminase
   L-Alanine + Pyridoxal 5'-phosphate -> Pyridoxamine 5'-phosphate + Pyruvate  (cytosol)
   Genes: Ir9_Rh_00267

110. P52O
   2-Oxoglutarate + Pyridoxamine 5'-phosphate -> D-Glutamate + Pyridoxal 5'-phosphate  (cytosol)

111. A4PA
   4-Aminobutanoate + Pyruvate -> L-Alanine + Succinic semialdehyde  (cytosol)

112. Cysteine desulfurase
   L-Cysteine <-> L-Alanine + Sulfur  (cytosol)
   Genes: Ir9_Rh_01459

113. Biotin synthase, EC 2.8.1.6
   Dethiobiotin + 2 Sulfur <-> Biotin + Hydrogen sulfide  (cytosol)
   Genes: Ir9_Rh_01045

114. O-aceytlhomoserine thiol lyase
   O Acetyl L homoserine + Hydrogen sulfide -> Acetate + L-Homocysteine + H+  (cytosol)

115. MS_1
   L-Homocysteine + 5 Methyltetrahydropteroyltri L glutamate C25H36N8O12 <-> Tetrahydropteroyltri L glutamate C24H34N8O12 + L-Methionine  (cytosol)
   Genes: Ir9_Rh_00267

116. Methionine oxidation (spontaneous)
   Hydrogen peroxide + L-Methionine -> H2O + L-Methionine Sulfoxide  (cytosol)
   Genes: none (spontaneous)

117. Methionine oxidation 2 (spontaneous)
   Hydrogen peroxide + L-Methionine -> H2O + L-methionine-R-sulfoxide  (cytosol)
   Genes: none (spontaneous)

118. L-methionine-R-sulfoxide reductase, EC 1.8.4.14
   L-methionine-R-sulfoxide + Reduced thioredoxin -> H2O + L-Methionine + Oxidized thioredoxin  (cytosol)
   Genes: Ir9_Rh_00518

119. Hydrogen sulfide oxidation
   Hydrogen sulfide + 2 O2 -> 2 H+ + Sulfate  (cytosol)
   Genes: none (spontaneous)

120. Sulfate adenyltransferase, EC 2.7.7.4
   ATP + GTP + H2O + Sulfate -> Adenosine 5'-phosphosulfate + GDP + Phosphate + Diphosphate  (cytosol)

121. Adenosine 5'-phosphosulfate reductase;, EC 1.8.4.10
   Adenosine 5'-phosphosulfate + Reduced thioredoxin -> AMP + 2 H+ + Sulfite + Oxidized thioredoxin  (cytosol)
   Genes: Ir9_Rh_00518

122. 3-Mercaptopyruvate:Cyanide Sulfurtransferase
   Mercaptopyruvate + Sulfite -> Pyruvate + Thiosulfate  (cytosol)

123. Dihydrodipicolinate synthase
   L-Aspartate 4-semialdehyde + Pyruvate -> 2,3-Dihydrodipicolinate + 2 H2O + H+  (cytosol)
   Genes: Ir9_Rh_01220

124. Dihydrodipicolinate reductase (NADH) reversible, EC 1.3.1.26
   2,3-Dihydrodipicolinate + H+ + NADH -> NAD+ + 2,3,4,5-Tetrahydrodipicolinate  (cytosol)
   Genes: Ir9_Rh_00755

125. Dihydrodipicolinate reductase (NADPH), EC 1.3.1.26
   2,3-Dihydrodipicolinate + H+ + NADPH -> NADP+ + 2,3,4,5-Tetrahydrodipicolinate  (cytosol)
   Genes: Ir9_Rh_00755

126. Pyruvate dehydrogenase, EC 1.2.1.51, 1.2.4.1, 1.8.1.4, 2.3.1.12
   CoA + NAD+ + Pyruvate -> Acetyl-CoA + CO2 + NADH  (cytosol)
   Genes: Ir9_Rh_00931 or Ir9_Rh_01369

127. Cysteine synthase  Thiosulfate, EC 2.5.1.47, 2.5.1.49, 4.2.99.8
   O-Acetyl-L-serine + Reduced thioredoxin + Thiosulfate -> Acetate + L-Cysteine + H+ + Sulfite + Oxidized thioredoxin  (cytosol)

128. Adenosine 5  phosphosulfate reductase
   Adenosine 5'-phosphosulfate + Glutaredoxin (reduced) -> AMP + Glutaredoxin (oxidized) + 2 H+ + Sulfite  (cytosol)
   Genes: Ir9_Rh_00848

129. Glutaredoxin reductase, EC 1.8.4.2
   Glutaredoxin (oxidized) + 2 Reduced glutathione -> Glutaredoxin (reduced) + Oxidized glutathione  (cytosol)
   Genes: Ir9_Rh_00269 or Ir9_Rh_00848

130. Phosphoadenylyl-sulfate reductase (glutaredoxin), EC 1.8.4.8
   Glutaredoxin (reduced) + 3'-Phosphoadenylyl sulfate -> Glutaredoxin (oxidized) + 2 H+ + Adenosine 3',5'-bisphosphate + Sulfite  (cytosol)
   Genes: Ir9_Rh_00269 or Ir9_Rh_00848

131. 3',5'-bisphosphate nucleotidase, EC 3.1.3.7, 3.1.3.97
   H2O + Adenosine 3',5'-bisphosphate -> AMP + Phosphate  (cytosol)
   Genes: Ir9_Rh_00988

132. Ribonucleoside-diphosphate reductase (ADP) (glutaredoxin)
   ADP + Glutaredoxin (reduced) -> DADP + Glutaredoxin (oxidized) + H2O  (cytosol)
   Genes: Ir9_Rh_00269 or Ir9_Rh_00848 or Ir9_Rh_01281

133. Ribonucleoside-diphosphate reductase (GDP) (glutaredoxin)
   GDP + Glutaredoxin (reduced) -> DGDP + Glutaredoxin (oxidized) + H2O  (cytosol)
   Genes: Ir9_Rh_00269 or Ir9_Rh_00848 or Ir9_Rh_01281

134. Ribonucleoside-diphosphate reductase (CDP) (glutaredoxin)
   CDP + Glutaredoxin (reduced) -> DCDP + Glutaredoxin (oxidized) + H2O  (cytosol)
   Genes: Ir9_Rh_00269 or Ir9_Rh_00848 or Ir9_Rh_01281

135. Ribonucleoside-diphosphate reductase (UDP) (glutaredoxin)
   Glutaredoxin (reduced) + UDP -> DUDP + Glutaredoxin (oxidized) + H2O  (cytosol)
   Genes: Ir9_Rh_00269 or Ir9_Rh_00848 or Ir9_Rh_01281

136. Biotin synthase, EC 2.8.1.6
   S-Adenosyl-L-methionine + Dethiobiotin + Sulfur -> Biotin + 5'-Deoxyadenosine + H+ + L-Methionine  (cytosol)
   Genes: Ir9_Rh_01045

137. 5'-deoxyadenosine nuclosidase
   5'-Deoxyadenosine + H2O -> 5'-deoxyribose + Adenine  (cytosol)

138. Aminopeptidase  Ala Leu
   L alaninylleucine + H2O -> L-Alanine + L-Leucine  (cytosol)
   Genes: Ir9_Rh_00750

139. Hydrolysis of Leucylleucine in the small intestine for cellular uptake, EC 3.4.13
   H2O + Leucylleucine <-> 2 L-Leucine  (cytosol)
   Genes: Ir9_Rh_00750

140. Aminopeptidase  Ala Thr
   L alaninylthreonine + H2O -> L-Alanine + L-Threonine  (cytosol)
   Genes: Ir9_Rh_00750

141. Aminopeptidase  Ala Trp
   L alaninyltryptophan + H2O -> L-Alanine + L-Tryptophan  (cytosol)
   Genes: Ir9_Rh_00750

142. Aminopeptidase  Gly Gln
   L glycinylglutamine + H2O -> L-Glutamine + Glycine  (cytosol)
   Genes: Ir9_Rh_00750

143. PDBL_3
   Dihydroxyacetone phosphate + L-Glutamine + D-Ribulose 5-phosphate -> L-Glutamate + 3 H2O + H+ + Phosphate + Pyridoxal 5'-phosphate  (cytosol)

144. 3-sulfino-alanine transaminase (irreversible), EC 2.6.1.1
   3-Sulfino-L-alanine + 2-Oxoglutarate + H+ <-> 3-Sulfinopyruvate + L-Glutamate  (cytosol)

145. Gamma glutamyl putrescine synthase, EC 6.3.1.11
   ATP + L-Glutamate + Putrescine -> ADP + Gamma-glutamyl-putrescine + H+ + Phosphate  (cytosol)

146. Gamma glutamyl putrescine oxidase
   Gamma-glutamyl-putrescine + H2O + O2 -> Gamma-glutamyl-gamma-butyraldehyde + Hydrogen peroxide + Ammonium  (cytosol)

147. Gamma glutamyl gamma aminobutyric acid dehydrogenase
   Gamma-glutamyl-gamma-butyraldehyde + H2O + NAD+ <-> Gamma-glutamyl-gamma aminobutyric acid + 2 H+ + NADH  (cytosol)

148. Glutamyl-tRNA synthetase
   ATP + L-Glutamate + TRNA (Glu) -> AMP + L-Glutamyl-tRNA(Glu) + Diphosphate  (cytosol)
   Genes: Ir9_Rh_01047

149. Branched-chain-amino-acid transaminase
   (S)-3-Methyl-2-oxopentanoate + L-Glutamate <-> 2-Oxoglutarate + L-Isoleucine  (cytosol)
   Genes: Ir9_Rh_01219

150. 2-Oxogluterate dehydrogenase, EC 1.2.1.52, 1.2.4.2, 1.8.1.4, 2.3.1.61
   2-Oxoglutarate + CoA + NAD+ -> CO2 + NADH + Succinyl-CoA  (cytosol)
   Genes: Ir9_Rh_00805 and Ir9_Rh_00806

151. ASPA2
   3-Sulfino-L-alanine + 2-Oxoglutarate + H+ -> 3-Sulfinopyruvate + L-Glutamate  (cytosol)
   Genes: Ir9_Rh_00682

152. L erythro 4 Hydroxyglutamate2 oxoglutarate aminotransferase, EC 2.6.1.23
   2-Oxoglutarate + L erythro 4 Hydroxyglutamate -> 4 Hydroxy 2 oxoglutarate + L-Glutamate  (cytosol)
   Genes: Ir9_Rh_00682

153. L amino acid ligase  L glycine L glycine
   ATP + 2 Glycine -> ADP + Glycylglycine + H+ + Phosphate  (cytosol)

154. Hydrolysis of glycylycine for uptake
   Glycylglycine + H2O -> 2 Glycine  (cytosol)
   Genes: Ir9_Rh_00750

155. Aminopeptidase  Gly Glu
   L glycinylglutamate + H2O -> L-Glutamate + Glycine  (cytosol)
   Genes: Ir9_Rh_00750

156. Aminopeptidase  Gly Met
   L Glycinylmethionine + H2O -> Glycine + L-Methionine  (cytosol)
   Genes: Ir9_Rh_00750

157. Aminopeptidase  Gly Ser
   L glycinylserine + H2O -> Glycine + L-Serine  (cytosol)
   Genes: Ir9_Rh_00750

158. Aminopeptidase  His Gly
   H2O + L histidinylglycine -> Glycine + L-Histidine  (cytosol)
   Genes: Ir9_Rh_00750

159. Aminopeptidase  His His
   H2O + L histidinylhistidine -> 2 L-Histidine  (cytosol)
   Genes: Ir9_Rh_00750

160. Aminopeptidase (pro-gly)
   H2O + L-Prolinylglycine -> Glycine + L-Proline  (cytosol)
   Genes: Ir9_Rh_00750

161. L aspartate semialdehyde dehydrogenase  NADP
   L-Aspartate 4-semialdehyde + H2O + NADP+ -> L-Aspartate + 2 H+ + NADPH  (cytosol)
   Genes: Ir9_Rh_01250

162. ASLP
   L-Aspartate + CO2 + Ammonium <-> N-Carbamoyl-L-aspartate + H2O + 2 H+  (cytosol)

163. DHR_1
   N-Carbamoyl-L-aspartate + H+ <-> (S)-Dihydroorotate + H2O  (cytosol)

164. L-allo-threonine dehydrogenase, EC 1.1.1.381
   L-Allo-threonine + NADP+ <-> L-2-Amino-3-oxobutanoate + H+ + NADPH  (cytosol)

165. Butyrate kinase, EC 2.7.2.7
   ATP + Butyrate (n-C4:0) <-> ADP + Butanoyl phosphate  (cytosol)

166. CMCBTFU
   Iron(III) chelated carboxymycobactin T (R=8 carbon, final carbon is carboxyl group) -> Carboxymycobactin T (R=8 carbon, final carbon is carboxyl group) + Iron (Fe3+) + H+  (cytosol)
   Genes: Ir9_Rh_01018

167. Ferric dicitrate chelation
   2 Citrate + Iron (Fe3+) <-> Fe(III)dicitrate  (cytosol)
   Genes: none (spontaneous)

168. CMP nucleosidase, EC 3.2.2.10
   CMP + H2O -> Cytosine + Alpha-D-Ribose 5-phosphate  (cytosol)

169. Phosphopentomutase, EC 5.4.2.2, 5.4.2.7
   Alpha-D-Ribose 1-phosphate <-> Alpha-D-Ribose 5-phosphate  (cytosol)
   Genes: Ir9_Rh_01288

170. Phosphoribosylpyrophosphate synthetase, EC 2.7.6.1
   ATP + Alpha-D-Ribose 5-phosphate <-> AMP + H+ + 5-Phospho-alpha-D-ribose 1-diphosphate  (cytosol)
   Genes: Ir9_Rh_00687 or Ir9_Rh_00688

171. Pseudouridylate synthase
   Alpha-D-Ribose 5-phosphate + Uracil -> H2O + Pseudouridine 5 phosphate  (cytosol)

172. YUMP synthetase
   Alpha-D-Ribose 5-phosphate + Uracil <-> H2O + Pseudouridine 5 phosphate  (cytosol)
   Genes: Ir9_Rh_01295 or (Ir9_Rh_00454 and Ir9_Rh_01486)

173. Ribose-5-phosphate isomerase, EC 5.3.1.6
   Alpha-D-Ribose 5-phosphate <-> D-Ribulose 5-phosphate  (cytosol)
   Genes: Ir9_Rh_00992

174. CO2FO
   Carbon monoxide + Oxidized ferredoxin + H2O -> CO2 + Reduced ferredoxin + 2 H+  (cytosol)
   Genes: Ir9_Rh_00732

175. Adenylate kinase
   CMP + CTP <-> 2 CDP  (cytosol)

176. Carnitine 3 dehydrogenase
   L-Carnitine + NAD+ -> 3 dehydrocarnitine + H+ + NADH  (cytosol)

177. 3-cis-2-trans-enoyl-CoA isomerase, EC 5.3.3.8
   Tetradecenoyl-CoA (n-C14:1CoA) <-> Trans-Tetradec-2-enoyl-CoA  (cytosol)

178. Diacylglycerol kinase (n-C14:0)
   1,2-Diacyl-sn-glycerol (ditetradecanoyl, n-C14:0) + ATP -> ADP + H+ + 1,2-ditetradecanoyl-sn-glycerol 3-phosphate  (cytosol)

179. CDP-diacylglycerol synthetase (n-C14:0), EC 2.7.7.41
   CTP + H+ + 1,2-ditetradecanoyl-sn-glycerol 3-phosphate -> CDP-1,2-ditetradecanoylglycerol + Diphosphate  (cytosol)
   Genes: Ir9_Rh_01215

180. Phosphatidylglycerol synthase (n-C14:0)
   CDP-1,2-ditetradecanoylglycerol + Glycerol 3-phosphate -> CMP + H+ + Phosphatidylglycerophosphate (ditetradecanoyl, n-C14:0)  (cytosol)

181. Phosphatidylglycerol phosphate phosphatase (n-C14:0)
   H2O + Phosphatidylglycerophosphate (ditetradecanoyl, n-C14:0) -> Phosphatidylglycerol (ditetradecanoyl, n-C14:0) + Phosphate  (cytosol)
   Genes: Ir9_Rh_00275

182. Diacylglycerol kinase (n-C16:0), EC 2.7.1.107
   1,2-Diacyl-sn-glycerol (dihexadecanoyl, n-C16:0) + ATP -> ADP + H+ + 1,2-dihexadecanoyl-sn-glycerol 3-phosphate  (cytosol)

183. CDP-diacylglycerol synthetase (n-C16:0), EC 2.7.7.41
   CTP + H+ + 1,2-dihexadecanoyl-sn-glycerol 3-phosphate -> CDP-1,2-dihexadecanoylglycerol + Diphosphate  (cytosol)
   Genes: Ir9_Rh_01215

184. Phosphatidylglycerol synthase (n-C16:0), EC 2.7.8.5
   CDP-1,2-dihexadecanoylglycerol + Glycerol 3-phosphate -> CMP + H+ + Phosphatidylglycerophosphate (dihexadecanoyl, n-C16:0)  (cytosol)

185. Phosphatidylglycerol phosphate phosphatase (n-C16:0), EC 3.1.3.27
   H2O + Phosphatidylglycerophosphate (dihexadecanoyl, n-C16:0) -> Phosphatidylglycerol (dihexadecanoyl, n-C16:0) + Phosphate  (cytosol)
   Genes: Ir9_Rh_00275 or Ir9_Rh_00486

186. Diacylglycerol kinase (n-C18:0)
   1,2-Diacyl-sn-glycerol (dioctadecanoyl, n-C18:0) + ATP -> ADP + H+ + 1,2-dioctadecanoyl-sn-glycerol 3-phosphate  (cytosol)

187. CDP-diacylglycerol synthetase (n-C18:0), EC 2.7.7.41
   CTP + H+ + 1,2-dioctadecanoyl-sn-glycerol 3-phosphate -> CDP-1,2-dioctadecanoylglycerol + Diphosphate  (cytosol)
   Genes: Ir9_Rh_01215

188. Phosphatidylglycerol synthase (n-C18:0), EC 2.7.8.5
   CDP-1,2-dioctadecanoylglycerol + Glycerol 3-phosphate -> CMP + H+ + Phosphatidylglycerophosphate (dioctadecanoyl, n-C18:0)  (cytosol)

189. Phosphatidylglycerol phosphate phosphatase (n-C18:0), EC 3.1.3.27
   H2O + Phosphatidylglycerophosphate (dioctadecanoyl, n-C18:0) -> Phosphatidylglycerol (dioctadecanoyl, n-C18:0) + Phosphate  (cytosol)
   Genes: Ir9_Rh_00275

190. Diacylglycerol kinase (n-C18:1)
   1,2-Diacyl-sn-glycerol (dioctadec-11-enoyl, n-C18:1) + ATP -> ADP + H+ + 1,2-dioctadec-11-enoyl-sn-glycerol 3-phosphate  (cytosol)

191. CDP-diacylglycerol synthetase (n-C18:1), EC 2.7.7.41
   CTP + H+ + 1,2-dioctadec-11-enoyl-sn-glycerol 3-phosphate -> CDP-1,2-dioctadec-11-enoylglycerol + Diphosphate  (cytosol)
   Genes: Ir9_Rh_01215

192. Phosphatidylglycerol synthase (n-C18:1), EC 2.7.8.5
   CDP-1,2-dioctadec-11-enoylglycerol + Glycerol 3-phosphate -> CMP + H+ + Phosphatidylglycerophosphate (dioctadec-11-enoyl, n-C18:1)  (cytosol)

193. Phosphatidylglycerol phosphate phosphatase (n-C18:1), EC 3.1.3.27
   H2O + Phosphatidylglycerophosphate (dioctadec-11-enoyl, n-C18:1) -> Phosphatidylglycerol (dioctadec-11-enoyl, n-C18:1) + Phosphate  (cytosol)
   Genes: Ir9_Rh_00275

194. Palmitoyl CoA desaturase  n C160CoA   n C161CoA, EC 1.14.19.1
   H+ + NADPH + O2 + Palmitoyl-CoA (n-C16:0CoA) -> 2 H2O + Hexadecenoyl-CoA (n-C16:1CoA) + NADP+  (cytosol)
   Genes: Ir9_Rh_00594

195. Fatty-acid-CoA thioesterase (hexadecenoate)
   H2O + Hexadecenoyl-CoA (n-C16:1CoA) -> CoA + H+ + Hexadecenoate (n-C16:1)  (cytosol)

196. Stearoyl CoA desaturase  n C180CoA   n C181CoA, EC 1.14.19.1
   H+ + NADPH + O2 + Stearoyl-CoA (n-C18:0CoA) -> 2 H2O + NADP+ + Octadecenoyl-CoA (n-C18:1CoA)  (cytosol)
   Genes: Ir9_Rh_00594

197. Diguanylate cyclase
   2 GTP -> Cyclic diguanosine monophosphate + 2 Diphosphate  (cytosol)
   Genes: Ir9_Rh_00648 or Ir9_Rh_00889 or Ir9_Rh_00902 or Ir9_Rh_00914 or Ir9_Rh_01530

198. 3,5-cyclic-nucleotide phosphodiesterase
   Cyclic diguanosine monophosphate + H2O -> 5-Phosphoguanylyl(3->5)guanosine + H+  (cytosol)
   Genes: Ir9_Rh_00648 or Ir9_Rh_00914 or Ir9_Rh_01218

199. Linear diguanylate phosphodiesterase
   5-Phosphoguanylyl(3->5)guanosine + H2O -> 2 GMP + H+  (cytosol)

200. Dihydroneopterin aldolase
   Dihydroneopterin -> 2 Amino 4 hydroxy 6 hydroxymethyl 7 8 dihydropteridine + Glycolaldehyde  (cytosol)

201. Dihydropteroate synthase
   2 Amino 4 hydroxy 6 hydroxymethyl 7 8 dihydropteridine + 4-Aminobenzoate -> Dihydropteroate + H2O  (cytosol)
   Genes: Ir9_Rh_00572

202. 1-Deoxy-D-xylulose kinase, EC 2.7.1
   ATP + 1-deoxy-D-xylulose -> ADP + 1-deoxy-D-xylulose 5-phosphate + H+  (cytosol)

203. Enoyl-[acyl-carrier-protein] reductase (NADH) (n-C8:0), EC 2.3.1.-
   H+ + NADH + Trans-Oct-2-enoyl-[acyl-carrier protein] -> NAD+ + Octanoyl-ACP (n-C8:0ACP)  (cytosol)
   Genes: Ir9_Rh_01108

204. Enoyl-[acyl-carrier-protein] reductase (NADPH) (n-C8:0), EC 2.3.1.86
   H+ + NADPH + Trans-Oct-2-enoyl-[acyl-carrier protein] -> NADP+ + Octanoyl-ACP (n-C8:0ACP)  (cytosol)
   Genes: Ir9_Rh_01108

205. Fatty-acid-CoA thioesterase (dodecanoate), EC 3.1.2.2
   Dodecanoyl-CoA (n-C12:0CoA) + H2O -> CoA + Dodecanoate (n-C12:0) + H+  (cytosol)

206. 2-acyl-glycerophospho-ethanolamine acyltransferase (n-C12:0)
   2-Acyl-sn-glycero-3-phosphoethanolamine (n-C12:0) + ATP + Dodecanoate (n-C12:0) -> AMP + Phosphatidylethanolamine (didodecanoyl, n-C12:0) + Diphosphate  (cytosol)
   Genes: Ir9_Rh_00043

207. 2-acyl-glycerophospho-glycerol acyltransferase (n-C12:0)
   2-Acyl-sn-glycero-3-phosphoglycerol (n-C12:0) + ATP + Dodecanoate (n-C12:0) -> AMP + Phosphatidylglycerol (didodecanoyl, n-C12:0) + Diphosphate  (cytosol)
   Genes: Ir9_Rh_00043

208. Fatty-acid-CoA thioesterase (tetradecenoate)
   H2O + Tetradecenoyl-CoA (n-C14:1CoA) -> CoA + H+ + Tetradecenoate (n-C14:1)  (cytosol)

209. Ferripyoverdine complex formation  P putida KT2440 specific
   Iron (Fe3+) + Pyoverdine P putida specific <-> Ferrypyoverdine P putida KT2440 specific  (extracellular space)
   Genes: none (spontaneous)

210. Fe-enterobactin reduction via nadph
   2 Fe-enterobactin + NADPH -> 2 Enterochelin + 2 Fe2+ + H+ + NADP+  (cytosol)

211. Fumarate reductase, EC 1.3.99.1
   2-Demethylmenaquinol 8 + Fumarate -> 2-Demethylmenaquinone 8 + Succinate  (cytosol)
   Genes: Ir9_Rh_00726

212. S-adenosylmethione:2-demethylmenaquinone methyltransferase
   2-Demethylmenaquinone 8 + S-Adenosyl-L-methionine -> S-Adenosyl-L-homocysteine + H+ + Menaquinone 8  (cytosol)
   Genes: Ir9_Rh_00151

213. Glucose-6-phosphate phosphatase, EC 3.1.3.58, 3.1.3.9
   D-Glucose 6-phosphate + H2O -> D-Glucose + Phosphate  (cytosol)
   Genes: Ir9_Rh_01569

214. Galactose-6-phosphate isomerase
   D-Galactose 6-phosphate <-> D-Tagatose 6-phosphate  (cytosol)
   Genes: Ir9_Rh_00992

215. GDP diphosphokinase, EC 2.7.6.5
   ATP + GDP -> AMP + H+ + Guanosine 3',5'-bis(diphosphate)  (cytosol)
   Genes: Ir9_Rh_00056 or Ir9_Rh_01015 or Ir9_Rh_01573

216. GDPDPKE
   ATP + GTP + 6 H+ -> AMP + PppGpp  (cytosol)
   Genes: Ir9_Rh_00056

217. PPGPPDPE
   H2O + PppGpp -> GTP + 7 H+ + Diphosphate  (cytosol)
   Genes: Ir9_Rh_00056

218. Guanosine 3'-diphosphate 5'-triphosphate 3'-diphosphatase, EC 3.1.7.2
   Guanosine 3'-diphosphate 5'-triphosphate + H2O -> GTP + Diphosphate  (cytosol)
   Genes: Ir9_Rh_00056 or Ir9_Rh_01573

219. Hydrolysis of glycylphenylalanine, EC 3.4.11.2
   Glycylphenylalanine + H2O -> Glycine + L-Phenylalanine  (cytosol)
   Genes: Ir9_Rh_00750

220. GTP cyclohydrolase I, EC 3.5.4.16
   GTP + H2O -> 2-Amino-4-hydroxy-6-(erythro-1,2,3-trihydroxypropyl)dihydropteridine triphosphate + Formate + H+  (cytosol)
   Genes: Ir9_Rh_01148

221. 6-pyruvoyltetrahydropterin synthase
   2-Amino-4-hydroxy-6-(erythro-1,2,3-trihydroxypropyl)dihydropteridine triphosphate <-> 6-Pyruvoyl-5,6,7,8-tetrahydropterin + Inorganic triphosphate  (cytosol)

222. Adenylate kinase (Inorganic triphosphate), EC 2.7.4.3
   AMP + Inorganic triphosphate <-> ADP + Diphosphate  (cytosol)
   Genes: Ir9_Rh_00081

223. Adenylate kinase (Inorganic triphosphate)
   AMP + Inorganic triphosphate <-> ADP + Diphosphate  (cytosol)
   Genes: Ir9_Rh_00081

224. Inorganic triphosphatase, EC 3.6.1.25
   H2O + Inorganic triphosphate -> H+ + Phosphate + Diphosphate  (cytosol)
   Genes: Ir9_Rh_00975

225. GTP diphosphohydrolase, EC 3.6.1.5
   GTP + 2 H2O -> GMP + 2 H+ + 2 Phosphate  (cytosol)
   Genes: Ir9_Rh_00053

226. L-alanyl-gamma-L-glutamate peptidase, EC 3.4.13.18
   L-alanine-L-glutamate + H2O -> L-Alanine + L-Glutamate  (cytosol)
   Genes: Ir9_Rh_00750

227. Lysophospholipase L2 (2-acylglycerophosphoethanolamine, n-C12:0)
   2-Acyl-sn-glycero-3-phosphoethanolamine (n-C12:0) + H2O -> Dodecanoate (n-C12:0) + Sn-Glycero-3-phosphoethanolamine + H+  (cytosol)

228. Lysophospholipase L2 (2-acylglycerophosphoethanolamine, n-C14:1)
   2-Acyl-sn-glycero-3-phosphoethanolamine (n-C14:1) + H2O -> Sn-Glycero-3-phosphoethanolamine + H+ + Tetradecenoate (n-C14:1)  (cytosol)

229. Lysophospholipase L2 (2-acylglycerophosphoethanolamine, n-C16:1)
   2-Acyl-sn-glycero-3-phosphoethanolamine (n-C16:1) + H2O -> Sn-Glycero-3-phosphoethanolamine + H+ + Hexadecenoate (n-C16:1)  (cytosol)

230. L LACD
   2 Ferricytochrome c C42H52FeN8O6S2 + L-Lactate -> 2 Ferrocytochrome c C42H53FeN8O6S2 + Pyruvate  (cytosol)

231. Methyl cis aconitase
   2-Methylcitrate <-> Methylisocitrate  (cytosol)

232. Murein crosslinking transpeptidase 1A:(A2pm->D-ala) (periplasm)
   Two linked disacharide pentapeptide murein units (uncrosslinked, middle of chain) -> D-Alanine + Two disacharide linked murein units, pentapeptide crosslinked tetrapeptide (A2pm->D-ala) (middle of chain)  (periplasm)
   Genes: Ir9_Rh_00361 or Ir9_Rh_00847 or Ir9_Rh_01538 or Ir9_Rh_01542

233. Murein D,D-carboxypeptidase (murein5px4p) (periplasm), EC 3.4.16.4
   H2O + Two disacharide linked murein units, pentapeptide crosslinked tetrapeptide (A2pm->D-ala) (middle of chain) -> D-Alanine + Two disacharide linked murein units, tetrapeptide corsslinked tetrapeptide (A2pm->D-ala) (middle of chain)  (periplasm)
   Genes: Ir9_Rh_01158

234. Murein D,D-endopeptidase (murein4px4p) (periplasm)
   H2O + Two disacharide linked murein units, tetrapeptide corsslinked tetrapeptide (A2pm->D-ala) (middle of chain) -> Two linked disacharide tetrapeptide murein units (uncrosslinked, middle of chain)  (periplasm)
   Genes: Ir9_Rh_01182

235. Murein lytic transglycosylase (murein4p4p) (periplasm)
   Two linked disacharide tetrapeptide murein units (uncrosslinked, middle of chain) -> 2 N-Acetyl-D-glucosamine(anhydrous)N-Acetylmuramyl-tetrapeptide  (periplasm)
   Genes: Ir9_Rh_01034 or Ir9_Rh_01170

236. N-Acetyl-D-glucosamine(anhydrous)N-Acetylmuramyl-tetrapeptide amidase (periplasm)
   N-Acetyl-D-glucosamine(anhydrous)N-Acetylmuramyl-tetrapeptide + H2O -> L-alanine-D-glutamate-meso-2,6-diaminoheptanedioate-D-alanine + N-Acetyl-D-glucosamine(anhydrous)N-Acetylmuramic acid  (periplasm)
   Genes: Ir9_Rh_00495

237. Murein D,D-endopeptidase (murein5px4p) (periplasm)
   H2O + Two disacharide linked murein units, pentapeptide crosslinked tetrapeptide (A2pm->D-ala) (middle of chain) -> Two linked disacharide pentapeptide and tetrapeptide murein units (uncrosslinked, middle of chain)  (periplasm)
   Genes: Ir9_Rh_01182

238. Murein D,D-carboxypeptidase (murein5p4p) (periplasm), EC 3.4.16.4
   H2O + Two linked disacharide pentapeptide and tetrapeptide murein units (uncrosslinked, middle of chain) -> D-Alanine + Two linked disacharide tetrapeptide murein units (uncrosslinked, middle of chain)  (periplasm)
   Genes: Ir9_Rh_01158